# The PhiX174 Tube-forming Spike Protein H (PhiX174-H) Family (TC 1.K.3)

Transporter Classification Database family. Class 1: Channels/Pores; subclass 1.K: .

Prokaryotic viruses have evolved various mechanisms to transport their genomes across bacterial cell envelopes. Many bacteriophages use a tail to perform this function, whereas tail-less phages rely on host organelles. However, the tail-less, icosahedral, single-stranded DNA PhiX174-like coliphages do not fall into these well-defined infection processes. For these phages, DNA delivery requires a DNA pilot protein. Sun et al. 2014 showed that the PhiX174 pilot protein H oligomerizes to form a tube whose function is probably to deliver the DNA genome across the host's envelope to the cytoplasm. The 2.4 A resolution crystal structure of the in vitro assembled H protein's central domain consists of a 170 A-long α-helical barrel. The tube is constructed of ten α-helices with their amino termini arrayed in a right-handed super-helical coiled-coil and their carboxy termini arrayed in a left-handed super-helical coiled-coil. Genetic and biochemical studies demonstrated that the tube is essential for infectivity but does not affect in vivo virus assembly. Cryo-electron tomograms showed that tubes span the periplasmic space and are present while the genome is being delivered into the host cell's cytoplasm. Each end of the H protein contains a TMS, which anchors the assembled tubes into the inner and outer cell membranes. The central channel of the H-protein tube is lined with amide and guanidinium side chains. This may be a general property of viral DNA conduits and is likely to be critical for efficient genome translocation into the host (Sun et al. 2014).

The generalized reaction catalyzed by the H protein is:

Phage DNA (out) → Phage DNA (in).